Organism: Homo sapiens

Ligands in cell-cell communication lists:
1. PVR (Poliovirus receptor): listed by ConnectomeDB2025, ICELLNET v2; HLA recognition: KIR; PMID 32822567, 36377656

Receptor: KIR2DL5B
Protein name: Killer cell immunoglobulin-like receptor 2DL5B